L-homocysteine zwitterion (Homo sapiens): relations recorded in HumanCyc
The pairs below are inferred automatically from reactions and complexes. Any citations are for those, not for the pair itself.

L-homocysteine zwitterion is used to produce 2-aminobut-2-enoate.